Organism: Listeria monocytogenes serovar 1/2a (strain ATCC BAA-679 / EGD-e)

Sub-pathway: D-fructose 6-phosphate from N-acetylneuraminate
Step 3 of 5: N-acetylmannosamine-6-phosphate 2-epimerase, gene nanE (lmo2801), UniProt Q8Y3N4, EC 5.1.3.9
  an N-acyl-D-mannosamine 6-phosphate => an N-acyl-D-glucosamine 6-phosphate [RHEA:23932]
  aldehydo-N-acetyl-D-mannosamine 6-phosphate => N-acetyl-D-glucosamine 6-phosphate [RHEA:25257]
  Evidence for the pathway: by sequence model
Step 5 of 5: Glucosamine-6-phosphate deaminase, gene nagB (lmo0957), UniProt Q8Y8E7, EC 3.5.99.6
  alpha-D-glucosamine 6-phosphate + H2O = beta-D-fructose 6-phosphate + NH4(+) [RHEA:12172]
  Evidence for the pathway: by sequence model

Pathway: N-acetylneuraminate degradation (amino-sugar metabolism) in Listeria monocytogenes serovar 1/2a (strain ATCC BAA-679 / EGD-e).
